Ectodysplasin A (EDA) Signaling: From Skin Appendage to Multiple Diseases
Ectodysplasin A (EDA) Signaling: From Skin Appendage to Multiple Diseases. Ruihan Yang, et al. Int J Mol Sci. 2022 Aug;23(16):8911. PMC9408960, F1

Schematic drawing of the signaling transduction of EDA pathway. Secreted EDA binds to its receptor EDAR and forms a complex with the intracellular EDARADD, then recruits TAK1, TAB2, and TRAF6, induces IKK phosphorylation, and translocates NF-κB into the nucleus, followed by attaching with the BAF complex, and eventually facilitates specific gene transcription (*: gene mutations identified in HED patients).

Text mining of the figure suggests these Homo sapiens genes: EDA, EDARADD, TAB2, TRAF6, RELB, EDAR, TFG, LTB, TNFRSF9
